Increase, Blood pressure
Key event 2445, AOP-Wiki

Level of organisation: Organ
Upstream events: Increase, Myocardial and vascular structural remodeling

Part of:
- Binding and activation of AhR lead to cardiovascular aging (AOP 645, as key event)